Drug: Trovafloxacin (INN)
KEGG drug D08654

Properties
- Formula: C20H15F3N4O3
- Exact mass: 416.1096
- Mol weight: 416.35

Efficacy
- Antibacterial, Nucleic acid biosynthesis inhibitor

Targets
- DNA gyrase
- topoisomerase IV

Class
- Antibacterial
- DG01550  Quinolone
- DG01549  Fluoroquinolone

Classification
- Anatomical Therapeutic Chemical (ATC) classification > J ANTIINFECTIVES FOR SYSTEMIC USE > J01 ANTIBACTERIALS FOR SYSTEMIC USE > J01M QUINOLONE ANTIBACTERIALS > J01MA Fluoroquinolones > J01MA13 Trovafloxacin
- Drug groups > Antibacterial > DG01550  Quinolone > DG01549  Fluoroquinolone > DG00625  Trovafloxacin
- Antimicrobials > Antibacterials > Nucleic acid synthesis inhibitor > Fluoroquinolone
- Prodrugs [br08324.html]

Comment
- Same as: C07664
- ATC code: J01MA13
- Chemical structure group: DG00625

Cross-references
- CAS: 147059-72-1
- PubChem: 96025337
- ChEBI: 9763
- PDB-CCD: TR6[PDBj]
- LigandBox: D08654
- J-GLOBAL: J785.495A
